Pathway: dimethylallyl diphosphate biosynthesis
Organism: Francisella tularensis subsp. tularensis (strain WY96-3418)

Class: Isoprenoid biosynthesis

Sub-pathway: dimethylallyl diphosphate from (2E)-4-hydroxy-3-methylbutenyl diphosphate
Step 1 of 1: 4-hydroxy-3-methylbut-2-enyl diphosphate reductase, gene ispH (FTW_1353), UniProt A4IYW2, EC 1.17.7.4
  isopentenyl diphosphate + 2 oxidized [2Fe-2S]-[ferredoxin] + H2O = (2E)-4-hydroxy-3-methylbut-2-enyl diphosphate + 2 reduced [2Fe-2S]-[ferredoxin] + 2 H(+) [RHEA:24488]
  dimethylallyl diphosphate + 2 oxidized [2Fe-2S]-[ferredoxin] + H2O = (2E)-4-hydroxy-3-methylbut-2-enyl diphosphate + 2 reduced [2Fe-2S]-[ferredoxin] + 2 H(+) [RHEA:24825]
  Cofactors: [4Fe-4S] cluster
  Function: Catalyzes the conversion of 1-hydroxy-2-methyl-2-(E)-butenyl 4-diphosphate (HMBPP) into a mixture of isopentenyl diphosphate (IPP) and dimethylallyl diphosphate (DMAPP). Acts in the terminal step of the DOXP/MEP pathway for isoprenoid precursor biosynthesis.
  Evidence for the pathway: by sequence model
